C1b-C8x:*-*:C1c+C1c-C8x+C8y; C1b-C8x:O2b+*-*+C8y:C5a-C8y; C1c-C8x:O1a-*:C1b+C1c-C8x+C8y; C1c-C8y:*-*:C1c+C5a+O1a-C8x+C8y+O1a; C1c-C8y:N1a+*-*+C8x:C1b+C6a-C8x+C6a; C5a-C8y:O5a+*-*+N1a:C1b+C1c-C8x+C8y; N1a-N1a:C1c+*-*+C8y:*-*
KEGG reaction class RC03177 (atom-type changes at the reaction centre, the different atoms and the matched atoms)

Substrate-product pairs:
  3-Amino-4-hydroxybenzoate / 2-Amino-4,5-dihydroxy-6-oxo-7-(phosphooxy)heptanoate

Reactions:
  2-Amino-4,5-dihydroxy-6-oxo-7-(phosphooxy)heptanoate <=> 3-Amino-4-hydroxybenzoate + Orthophosphate + 2 H2O (R10469)

Pathways:
  Biosynthesis of various other secondary metabolites (rn00997)
  Metabolic pathways (rn01100)
  Biosynthesis of secondary metabolites (rn01110)

Orthologs:
  3-amino-4-hydroxybenzoic acid synthase [EC:4.1.99.20] (K17835)
